# shikimate:pyrroloquinoline-quinone 3-oxidoreductase
KEGG reaction R02415

[Equation]
Shikimate + PQQ <=> 3-Dehydroshikimate + PQQH2

[Compounds]
- PQQ (C00113, C14H6N2O8)
- Shikimate (C00493, C7H10O5)
- PQQH2 (C01359, C14H8N2O8)
- 3-Dehydroshikimate (C02637, C7H8O5)

[Substrate-product pairs]
- Shikimate / 3-Dehydroshikimate (RC00206)

[Pathways]
- Phenylalanine, tyrosine and tryptophan biosynthesis (map00400)
- Metabolic pathways (map01100)
- Biosynthesis of secondary metabolites (map01110)

[Enzymes]
- 1.1.99.26 3-hydroxycyclohexanone dehydrogenase (EC 1.1.5.8)

[Orthologs]
- quinate dehydrogenase (quinone) (quiA, K05358)
